NLRP6 (Homo sapiens): relations recorded in Comparative Toxicogenomics Database

NLRP6 is affected by 17beta-estradiol [PMID 31614463]; N-Nitrosopyrrolidine [PMID 32234424]; O-methyleugenol [PMID 32234424]; aflatoxin B1 [PMID 32234424]; benzo[a]pyrene [PMID 27901495, 32234424]; cadmium atom [PMID 33559965]; ozone [PMID 35430440]; paracetamol [PMID 26690555]; silicon dioxide [PMID 25895662]; valproic acid [PMID 29154799].